MNXR104369: R207-RXN.c

Reaction: (2S)-homocitric acid = 3 H(+) + cis-homoaconitate + H2O
Mass and charge balanced.

The same reaction in each source database:
- BiGG SHCD: H2O H2O + Cis-homoaconitate = S-homocitrate
- MetaCyc R207-RXN: (2S)-homocitrate = cis-homoaconitate + H2O
- ModelSEED rxn10599 (R207-RXN.c; (S)-homocitrate dehydratase): S-homocitrate = H2O + cis-Homoaconitate
